corticosterone-21-hemisuccinate
Rattus norvegicus, Comparative Toxicogenomics Database, MeSH C067957

Interactions in context:
- corticosterone-21-hemisuccinate results in increased phosphorylation of and results in increased activity of MAPK1 protein (PMID 15961565)
- corticosterone-21-hemisuccinate results in increased phosphorylation of and results in increased activity of MAPK14 protein (PMID 15961565)
- corticosterone-21-hemisuccinate results in increased phosphorylation of and results in increased activity of MAPK3 protein (PMID 15961565)
- corticosterone-21-hemisuccinate results in increased phosphorylation of and results in increased activity of MAPK8 protein (PMID 15961565)
